MNXR129893: reaction in the MetaNetX namespace

Reaction: SSKQ-N-(2,4-dinitrophenyl)ethylenediamine (MNXM162280) + 2-Aminobenzoyl-KVR (MNXM165800) = 2-Aminobenzoyl-KVRSSKQ-N-(2,4-dinitrophenyl)ethylenediamine (MNXM165801) + H2O (WATER)
Not balanced or not checked.
EC numbers: 3.4.21

The same reaction in each source database:
- SABIO-RK 10627: H2O + 2-Aminobenzoyl-KVRSSKQ-N-(2,4-dinitrophenyl)ethylenediamine = SSKQ-N-(2,4-dinitrophenyl)ethylenediamine + 2-Aminobenzoyl-KVR
